Pathway figure: IL-17 signaling pathway
Paper: Network pharmacology-based study of the molecular mechanisms of Qixuekang in treating COVID-19 during the recovery period. Jing Tian, et al. Int J Clin Exp Pathol. 2020;13(10):2677-2690. PMC7642714, F9
Text mining of the figure suggests these Homo sapiens genes: E11S, FADD, TH, TAB2, MT-CO2, PTER

Caption: IL-17 signaling pathway. The red nodes represent COVID-19 during the recovery period-related targets of Qixuekang.
